Possible Homo sapiens genes, matched automatically to the figure's text: APOA1, FABP3, LPL, ACD, PLTP, ILK, UBC, CYP7A1, EHHADH
Possible Mus musculus genes, matched automatically to the figure's text: Apoa1, Fabp3, Lpl, Cpt2, Acd, Pltp, Ilk, Ubc, Cyp7a1, Ehhadh, Cyp4a14, Cyp4a31, Cyp4a32

Caption: The enriched genes in The PPAR signaling pathway. Genes in the blue frame represent downregulated genes in the YHCT group compared with the ethanol group, and genes in the red frame represent upregulated genes in the YHCT group compared with the ethanol group.
Paper: The Study of Yin-Chen-Hao-Tang Preventing and Treating Alcoholic Fatty Liver Disease through PPAR Signaling Pathway Based on Network Pharmacology and RNA-Seq Transcriptomics. Yi-Wei Zhu, et al. Evid Based Complement Alternat Med. 2021;2021:8917993. PMC8741355, F4
Pathway figure: Study of Yin-Chen-Hao-Tang Preventing and Treating Alcoholic Fatty Liver Disease through PPAR Signaling Pathway Based on Network Pharmacology and RNA-Seq Transcriptomics
